Inner membrane protein YidG (yidG, b3675, UniProt P0ADL6)

Organism: Escherichia coli K-12 MG1655
General function: plasma membrane

Gene Ontology:
Function: integral component of membrane; plasma membrane